Rc3h1 (MGI:MGI:2685397)
Organism: Mus musculus
Type: Gene Ontology causal activity model

Annotated activities:
- Rc3h1 has mRNA binding [direct assay: PMID 23583643]
- Rc3h1 acts causally upstream of or within T cell proliferation [genetic interaction: PMID 23583643]
- Rc3h1 acts causally upstream of or within negative regulation of T-helper cell differentiation [mutant phenotype: PMID 15917799]
- Rc3h1 acts causally upstream of or within lymph node development [genetic interaction: PMID 23583643]
- Rc3h1 acts causally upstream of or within T follicular helper cell differentiation [genetic interaction: PMID 23583643]
- Rc3h1 acts causally upstream of or within spleen development [genetic interaction: PMID 23583643]
- Rc3h1 acts causally upstream of or within post-transcriptional regulation of gene expression [direct assay: PMID 23583643]
- Rc3h1 acts causally upstream of or within regulation of gene expression [direct assay: PMID 23583643]
- Rc3h1 acts causally upstream of or within B cell homeostasis [genetic interaction: PMID 23583643]
- Rc3h1 acts causally upstream of or within positive regulation of non-canonical NF-kappaB signal transduction (occurs in T cell) [direct assay: PMID 23583643]
- Rc3h1 acts causally upstream of or within T cell homeostasis [genetic interaction: PMID 23583643]
- Rc3h1 has protein binding; input Edc4 [physical interaction: PMID 23583643]
Other statements:
- Rc3h1 (located in cytoplasm) [direct assay: PMID 15917799]